ALOX5 (Homo sapiens): relations recorded in Recon X
The pairs below are inferred automatically from reactions and complexes. Any citations are for those, not for the pair itself.

ALOX5 catalyses a step that follows the step catalysed by ACSL1 [PMID 2829172, 15292367]; ACSL3 [PMID 2829172, 15292367]; ACSL4 [PMID 2829172, 15292367]; SLC27A5 [PMID 2829172, 10479480, 12856180, 15522816].
ALOX5 catalyses a step that precedes the step catalysed by ALOX12 [PMID 9870464, 10224163, 11160764, 11323741]; LTA4H [PMID 1897988, 2995393, 3006030, 3118366, 3164719, 6322165 and 13 more]; MPO [PMID 9665099, 9870464, 10600166, 10698703, 10753880, 11013238 and 2 more].
ALOX5 controls consumption of 14,15-DiHETE [PMID 9870464, 11323741]; 15(R)-HEPE [PMID 11034610]; 15(S)-HPETE(1-) [PMID 9870464, 11323741]; 18(R)-HEPE [PMID 11034610, 17114001, 22450811]; 5(S)-HETE [PMID 1326548, 7929234]; 5(S)-HPETE(1-) [PMID 3164719, 11160764]; arachidonate [PMID 2829172, 3006030, 3118366, 3164719]; leukotriene A4(1-) [PMID 9870464, 10224163, 11323741].
ALOX5 controls production of 5(S)-HPETE(1-) [PMID 2829172, 3164719]; hydrogen peroxide [PMID 9870464, 10698703, 11323741]; leukotriene A4(1-) [PMID 11160764]; leukotriene B4(1-) [PMID 2377602, 9837935, 10224163]; lipoxin B4 [PMID 3579953, 3770188, 6089195, 6422933, 9870464, 11323741].